duvelisib
Homo sapiens, Comparative Toxicogenomics Database, MeSH C586691

Duvelisib results in increased expression of mRNA:
- BAD, BCL2, BCL2L11, BCL2L13, HRK (PMID 28017967)

Duvelisib results in increased expression of protein:
- BBC3, BCL2, BCL2L11 (PMID 28017967)

Duvelisib results in decreased expression of mRNA:
- BIK (PMID 28017967)

Effects on cell and tissue processes:
- duvelisib results in increased positive regulation of apoptotic process, in Cells, Cultured (PMID 28017967)
- venetoclax promotes the reaction [duvelisib results in increased positive regulation of apoptotic process], in Cells, Cultured (PMID 28017967)
